Pathway figure: Complement cascades
Paper: Complement Dysregulation and Disease: Insights from Contemporary Genetics. M. Kathryn Liszewski, et al. Annu Rev Pathol. 2017 Jan 24;12:25-52. PMC6020056, F1
Automatic matches of the figure's words to Homo sapiens gene names (unchecked): C2, C3, C5

Caption: The complement cascades. (a) The three pathways of complement activation are shown. Although each is independently triggered, they all merge at the step of C3 activation. The classical pathway (CP) is initiated by the binding of antibody (Ab) to antigen (Ag) and the lectin pathway (LP) by the binding of lectin to an oligosaccharide. The alternative pathway (AP) turns over continuously, generating small amounts of 3(H2O) (the thioester-hydrolyzed form of C3) and C3b, which it amplifies in the presence of pathogens or injured tissue. C3(H2O) behaves like C3b in that it can bind factor B (FB) to initiate the AP (see below). Activation of the complement system leads to inflammation (release of anaphylatoxins C3a and C5a), opsonization (the coating of targets with C3b and/or C4b), and membrane perturbation (formation of the membrane attack complex, MAC). (b) The AP’s feedback loop of complement activation. First, C3b attaches to the surface of a target, such as a pathogen or self-debris. Next, C3b binds to FB, and then factor D (FD) cleaves FB to form the AP C3 convertase (i.e., an enzyme that cleaves C3 to C3b). This convertase is stabilized by the binding of properdin (P). The C3 convertase triggers the amplification loop via the generation of more C3b. The initial C3b can be generated by the CP and LP or tick over [formation of C3(H2O), which can also bind FB to trigger the AP]. Abbreviations: MASPs, mannose-binding lectin-associated serine proteases; C3(H2O), C3 with a cleaved thioester bond. Modified with permission from Liszewski MK, Atkinson JP. Complement Pathways. In UpToDate, Post TW (Ed), UpToDate, Waltham, MA, accessed on 4–10-15. Copyright © 2016 UpToDate, Inc.
